EC 4.2.1.109: methylthioribulose 1-phosphate dehydratase (BRENDA)
Reaction: S-methyl-5-thio-D-ribulose 1-phosphate = 5-(methylthio)-2,3-dioxopentyl phosphate + H2O
Class: Lyases > Carbon-oxygen lyases > Hydro-lyases
Synonyms: 1-PMT-ribulose dehydratase, 5'-methylthioribulose-1-phosphate dehydratase, 5-Methylthioribulose-1-phosphate, 5-methylthioribulose-1-phosphate dehydratase, 5’-methylthioribulose-1-phosphate dehydratase, Apaf-1 interacting protein, Apaf-1-interacting protein, APIP, Mde1p, MtnB, MtnBD, MTRu-1-P dehydratase, MTRu-1-P dehydratase/enolase
BRENDA pathways: methionine metabolism
KEGG pathways: Cysteine and methionine metabolism
MetaCyc pathways: S-methyl-5-thio-alpha-D-ribose 1-phosphate degradation I

Protein in Homo sapiens: APIP (Q96GX9) (gene mtnB) [Mary 2012]; APIP (Q96GX9) [Kang 2012, Kang 2014]
Reaction and mechanism in Homo sapiens: 5-(methylsulfanyl)-D-ribulose 1-phosphate = 5-(methylsulfanyl)-2,3-dioxopentyl phosphate + H2O (active site architecture and catalytic mechanism, overview) [Kang 2014]
Natural substrates and products in Homo sapiens: S-methyl-5-thio-D-ribulose 1-phosphate -> 5-(methylthio)-2,3-dioxopentyl phosphate + H2O (substrate-binding mode, overview) [Kang 2014]
Metals and ions in Homo sapiens: Zn2+ (required by the enzyme protein) [Mary 2012]; Zn2+ (near the zinc ion, the surface of the active site pocket is formed by several residues, including Cys97, Tyr198, Glu139, Lys142, and Asn166. Residues Cys97, Glu139, and Tyr198 form hydrogen bonds with the three water molecules that coordinate the zinc ion) [Kang 2014]
Function in Homo sapiens: malfunction (the enzyme depletion specifically impairs the capacity of cells to grow in media where methionine is replaced by 5-methylthioadenosine. Knockdown of the enzyme specifically affects the recycling of methionine, and mutation of three potential phosphorylation sites does not affect the enzyme activity whereas mutation of the potential zinc binding site completely abrogates it) [Mary 2012]; metabolism (the enzyme catalyzes the dehydratase step in the methionine salvage pathway) [Mary 2012]; physiological function (the enzyme is involved in the methionine salvage pathway that recycles the sulfur-containing metabolite 5-methylthioadenosine to methionine) [Mary 2012]; physiological function (Apaf-1-interacting protein (APIP) is known to inhibit two different types of cell death: caspase-1-dependent pyroptosis and caspase-9-dependent apoptosis. The enzyme is also involved in the methionine-salvage pathway, where it is called 5-methylthioribulose-1-phosphate dehydratase (MtnB). The enzyme activity seems to be essential for inhibition of pyroptosis by the enzyme, but not for inhibition of apoptosis, overview) [Kang 2012]; metabolism (the enzyme is involved in the methionine salvage pathway) [Kang 2014]; active site architecture and catalytic mechanism, overview [Kang 2014]; physiological function (the enzyme Apaf-1 interacting protein/5-methylthioribulose-1-phosphate dehydratase has two distinct functions, cell death inhibition and methionine salvage. It functions as a cell death inhibitor independently of its MtnB enzyme activity for apoptosis, but dependently for caspase-1-induced pyroptosis. Pyroptosis inhibition by the Apaf-1 interacting protein is dependent upon its MtnB enzyme activity. Role of Apaf-1 interacting protein/5-methylthioribulose-1-phosphate dehydratase in development of cancers and inflammatory diseases. The enzyme acts as an inhibitor of caspase-9-dependent apoptosis induced by ischemic/hypoxic injury or by cytotoxic agents such as etoposide and cisplatin) [Kang 2014]
Localisation in Homo sapiens: cytosol [Mary 2012]
Source tissue in Homo sapiens: HeLa cell [Mary 2012]
Variants in Homo sapiens: transient silencing of the enzyme in HeLa cells. Stable knockdown of the enzyme specifically affects growth in 5-methylthioadenosine and depletes intracellular levels of methionine [Mary 2012]; D72A (site-directed mutagenesis, the mutant shows similar levels of pyroptosis inhibition and apoptosis inhibition as the wild-type enzyme) [Kang 2014]; D72A/K90A (site-directed mutagenesis, the mutant shows a similar level of pyroptosis inhibition as the wild-type enzyme, but a significant loss of apoptosis inhibition activity) [Kang 2014]; K90A (site-directed mutagenesis, the mutant shows a similar level of pyroptosis inhibition as the wild-type enzyme, but a significant loss of apoptosis inhibition activity) [Kang 2014]; P185A (site-directed mutagenesis, the mutant shows similar levels of pyroptosis inhibition and apoptosis inhibition as the wild-type enzyme) [Kang 2014]; Y184A (site-directed mutagenesis, the mutant shows similar levels of pyroptosis inhibition and apoptosis inhibition as the wild-type enzyme) [Kang 2014]; Y184A/P185A (site-directed mutagenesis, the mutant shows similar levels of pyroptosis inhibition and apoptosis inhibition as the wild-type enzyme) [Kang 2014]
pH optimum in Homo sapiens: 7.5 (assay at) [Kang 2014]
Crystal structure in Homo sapiens: purified recombinant His-tagged enzyme fragment of residues 20-242, hanging drop vapour diffusion method, 0.001 ml of protein solution, containing 20 mM Tris-HCl, 5% v/v glycerol, 0.1 mM TCEP, 100 mM sodium chloride, pH 8.0, is mixed with 0.001 ml of reservoir solution, containing 0.04 M citric acid, 0.06 M Bis-Tris propane, 5% v/v glycerol, 18-21% w/v PEG 3350, and equilibrated against 0.2 ml of reservoir solution, 22°C, 5 days to 2 weeks, X-ray diffraction structure determination and analysis at 2.40 A resolution [Kang 2012]
Cloning in Homo sapiens: recombinant overexpression of an His-tagged enzyme fragment comprising the residues 20-242 in Escherichia coli strain Rosetta 2(DE3) [Kang 2012]
Purification in Homo sapiens: recombinant His-tagged enzyme residues 20-242 from Escherichia coli strain Rosetta 2(DE3) by metal affinity chhromatography, anion exchange chromatography, gel filtration, and ultrafiltration [Kang 2012]
Names used in Homo sapiens: 5'-methylthioribulose-1-phosphate dehydratase [Mary 2012]; APIP [Mary 2012, Kang 2012, Kang 2014]; 5-methylthioribulose-1-phosphate dehydratase [Kang 2012, Kang 2014]; Apaf-1-interacting protein [Kang 2012]; MtnB [Kang 2012, Kang 2014]; Apaf-1 interacting protein [Kang 2014]

Protein in Bacillus subtilis: mtnB (O31668) (trp C2) [Ashida 2008]
Natural substrates and products in Bacillus subtilis: S-methyl-5-thio-D-ribulose 1-phosphate -> 5-(methylthio)-2,3-dioxopentyl phosphate + H2O [Ashida 2008]
Substrates and products in Bacillus subtilis: S-methyl-5-thio-D-ribulose 1-phosphate -> 5-(methylthio)-2,3-dioxopentyl phosphate + H2O (product: the reaction product 5-(methylthio)-2,3-dioxopentyl phosphate is so labile that its chemical structure could not be isolated and analyzed) [Ashida 2008]
Metals and ions in Bacillus subtilis: MtnB requires metal ions for catalysis, but it is unclear what kind of metal ions are bound to the MtnB purified from Escherichia coli cells. Considering that FucA/RibE/RhuA-related enzymes require the zinc ion for optimal catalysis under physiological conditions and that recombinant class II aldolase enzymes expressed in Escherichia coli cells are almost all of the Zn2+ form, purified MtnB might also be of the Zn2+ form [Ashida 2008]
KM in Bacillus subtilis: 0.0089 mM for S-methyl-5-thio-D-ribulose 1-phosphate (25°C) [Ashida 2008]
kcat in Bacillus subtilis: 16.5 s-1 for S-methyl-5-thio-D-ribulose 1-phosphate [Ashida 2008]
Subunits in Bacillus subtilis: homotetramer (4 * 23800) [Ashida 2008]
Molecular weight in Bacillus subtilis: 23800 Da (4 * 23800) [Ashida 2008]; 90000 Da (without His-tag, 4 * 23800, SDS-PAGE) [Ashida 2008]
pH optimum in Bacillus subtilis: 7.5-8 [Ashida 2008]
pH range in Bacillus subtilis: 6.5-10.5 [Ashida 2008]
Temperature optimum in Bacillus subtilis: 40 °C (at 55°C the enzyme loses most of its activity) [Ashida 2008]
Temperature range in Bacillus subtilis: 15-55 °C (at 55°C the enzyme loses most of its activity) [Ashida 2008]
Cloning in Bacillus subtilis: expressed as (His)6-tagged soluble protein in Escherichia BL21 (DE3), vector pET15b [Ashida 2008]
Purification in Bacillus subtilis: homogeneity, using the His-tag, the His-tag is cleaved with thrombin [Ashida 2008]
Names used in Bacillus subtilis: 5-Methylthioribulose-1-phosphate [Ashida 2008]; MtnB [Ashida 2008]; MTRu-1-P dehydratase [Ashida 2008]

Protein in Tetrahymena thermophila: TTHERM_00467500 (I7MAL0) (gene mtnBD) [Nakano 2013]
Natural substrates and products in Tetrahymena thermophila: S-methyl-5-thio-D-ribulose 1-phosphate -> 5-(methylthio)-2,3-dioxopentyl phosphate + H2O (activity of the MtnB domain) [Nakano 2013]
Function in Tetrahymena thermophila: evolution (the MtnB domain of Tetrahymena thermophila MtnBD acquired the new function to catalyze both the dehydratase and enolase reactions through evolutionary gene mutations, rather than fusion of MSP genes) [Nakano 2013]; metabolism (the MtnBD fusion enzyme in Tetrahymena thermophila catalyzes two of the sequential reactions from the dehydratase to dioxygenase steps in the methionine salvage pathway: 5-methylthioribulose-1-phosphate is converted to 2-oxo-4-methylthiobutyrate, the methionine precursor, by four steps, namely dehydratase, enolase, phosphatase, and dioxygenase reactions. The MtnB domain catalyzes dehydration and enolization and the MtnD domain catalyzes dioxygenation, the phosphatase is distinct from the enzyme. Methionine salvage pathway, overview) [Nakano 2013]; identification of the domains responsible for catalyzing the four reactions from the enzyme, overview [Nakano 2013]
pH optimum in Tetrahymena thermophila: 8 (assay at) [Nakano 2013]
Temperature optimum in Tetrahymena thermophila: 35 °C (assay at) [Nakano 2013]
Cloning in Tetrahymena thermophila: gene mtnBD, identification of the domains responsible for catalyzing the four reactions from the enzyme, overview. Recombinant expression of His-tagged proteins of full-length enzyme and the MtnB domain in Escherichia coli BL21(DE3) [Nakano 2013]
Names used in Tetrahymena thermophila: MtnBD [Nakano 2013]; MTRu-1-P dehydratase/enolase [Nakano 2013]

Protein in Klebsiella pneumoniae: studied in [Furfine 1988, Wray 1995]
Natural substrates and products in Klebsiella pneumoniae: S-methyl-5-thio-D-ribulose 1-phosphate -> 5-(methylthio)-2,3-dioxopentyl phosphate + H2O (the enzyme forms part of the methionine-salvage pathway) [Wray 1995]
Substrates and products in Klebsiella pneumoniae: S-methyl-5-thio-D-ribulose 1-phosphate -> 5-(methylthio)-2,3-dioxopentyl phosphate + H2O [Furfine 1988, Wray 1995]
Purification in Klebsiella pneumoniae: partial [Furfine 1988]
Names used in Klebsiella pneumoniae: 1-PMT-ribulose dehydratase [Furfine 1988]

Protein in Saccharomyces cerevisiae: MDE1 (P47095) (gene Yjr024cp by homology comparison) [Pirkov 2008]
Natural substrates and products in Saccharomyces cerevisiae: S-methyl-5-thio-D-ribulose 1-phosphate -> 5-(methylthio)-2,3-dioxopentyl phosphate + H2O (enzyme of the methionine salvage pathway) [Pirkov 2008]
Localisation in Saccharomyces cerevisiae: cytosol [Pirkov 2008]
Names used in Saccharomyces cerevisiae: 5-methylthioribulose-1-phosphate dehydratase [Pirkov 2008]; Mde1p [Pirkov 2008]

Protein in Rattus norvegicus: studied in [Wray 1995]
Natural substrates and products in Rattus norvegicus: S-methyl-5-thio-D-ribulose 1-phosphate -> 5-(methylthio)-2,3-dioxopentyl phosphate + H2O (the enzyme forms part of the methionine-salvage pathway) [Wray 1995]
Substrates and products in Rattus norvegicus: S-methyl-5-thio-D-ribulose 1-phosphate -> 5-(methylthio)-2,3-dioxopentyl phosphate + H2O [Wray 1995]
Source tissue in Rattus norvegicus: liver [Wray 1995]

Protein in Bacillus subtilis 168: mtnB (O31668) (trp C2) [Ashida 2008]
Natural substrates and products in Bacillus subtilis 168: S-methyl-5-thio-D-ribulose 1-phosphate -> 5-(methylthio)-2,3-dioxopentyl phosphate + H2O [Ashida 2008]
Substrates and products in Bacillus subtilis 168: S-methyl-5-thio-D-ribulose 1-phosphate -> 5-(methylthio)-2,3-dioxopentyl phosphate + H2O (product: the reaction product 5-(methylthio)-2,3-dioxopentyl phosphate is so labile that its chemical structure could not be isolated and analyzed) [Ashida 2008]

References:
[Furfine 1988] Furfine, E.S.; Abeles, R.H. Intermediates in the conversion of 5'-S-methylthioadenosine to methionine in Klebsiella pneumoniae (1988), J. Biol. Chem., 263, 9598-9606.
[Wray 1995] Wray, J.W.; Abeles, R.B. The methionine salvage pathway in Klebsiella pneumoniae and rat liver (1995), J. Biol. Chem., 270, 3147-3153.
[Ashida 2008] Ashida, H.; Saito, Y.; Kojima, C.; Yokota, A. Enzymatic characterization of 5-methylthioribulose-1-phosphate dehydratase of the methionine salvage pathway in Bacillus subtilis (2008), Biosci. Biotechnol. Biochem., 72, 959-967.
[Pirkov 2008] Pirkov, I.; Norbeck, J.; Gustafsson, L.; Albers, E. A complete inventory of all enzymes in the eukaryotic methionine salvage pathway (2008), FEBS J., 275, 4111-4120.
[Mary 2012] Mary, C.; Duek, P.; Salleron, L.; Tienz, P.; Bumann, D.; Bairoch, A.; Lane, L. Functional identification of APIP as human mtnB, a key enzyme in the methionine salvage pathway (2012), PLoS ONE, 7, e52877.
[Nakano 2013] Nakano, T.; Ohki, I.; Yokota, A.; Ashida, H. MtnBD is a multifunctional fusion enzyme in the methionine salvage pathway of Tetrahymena thermophila (2013), PLoS ONE, 8, e67385.
[Kang 2012] Kang, W.; Yang, J.K. Crystallization and preliminary X-ray crystallographic analysis of human Apaf-1-interacting protein (2012), Acta Crystallogr. Sect. F, 68, 1518-1520.
[Kang 2014] Kang, W.; Hong, S.H.; Lee, H.M.; Kim, N.Y.; Lim, Y.C.; Le, L.T.M.; Lim, B.; Kim, H.C.; Kim, T.Y.; Ashida, H.; Yokota, A.; Hah, S.S.; Chun, K.H.; Jung, Y.K.; Yang, J.K. Structural and biochemical basis for the inhibition of cell death by APIP, a methionine salvage enzyme (2014), Proc. Natl. Acad. Sci. USA, 111, E54-E61.